Regulated entity: SDC4
Type: protein
Organism: Homo sapiens
Identifier: P31431
Protein name: Syndecan-4

Curated causal relations that act on it:
Hypoxia (stimulus) up-regulates SDC4 (indirect).
  Evidence (PMID 26084985; Homo sapiens): Hypoxia is one of the factors regulating syndecan-4 expression in human colon cancer cells, as it can induce its expression, along with alpha 5 integrin

ADAM12 (Disintegrin and metalloproteinase domain-containing protein 12) up-regulates SDC4 by binding.
  Evidence (PMID 12509413; Homo sapiens, ovary): The adam12 cysteine-rich domain (radam12-cys) supports cell attachment using syndecan-4 as a primary cell surface receptor that subsequently triggers beta(1) integrin-dependent cell spreading, stress fiber assembly, and focal adhesion formation.

FN1 (Fibronectin) up-regulates the activity of SDC4 by binding.
  Evidence (PMID 23290138; Homo sapiens): Sdc4 is a high affinity receptor for fibronectin (FN) […] Therefore, we conclude that Sdc4 binds FN on activated satellite cells.

MALL (MAL-like protein) stabilizes SDC4 by binding.
  Evidence (PMID 42017444; Homo sapiens, PANC-1 cell): Confocal microscopy validated the co-localization of MALL and SDC4, and reciprocal co-immunoprecipitation further demonstrated a robust cellular association between the two proteins (Figure 5B,C).Cycloheximide chase assays conducted with or without the proteasome inhibitor MG132 or the lysosome inhibitor bafilomycin A1 demonstrated that MALL selectively impedes lysosomal degradation and thereby stabilizes SDC4 protein levels (Figure 6C).

RSPO2 (R-spondin-2) up-regulates SDC4 by binding.
  Evidence (PMID 21397842; Homo sapiens; Thrombospondin domains): We show that rspo3 binds syndecan 4 (sdc4) and that together they activate wnt/pcp signaling.

RSPO3 (R-spondin-3) up-regulates SDC4 by binding.
  Evidence (PMID 21397842; Homo sapiens): Here, we show that rspo3 binds syndecan 4 (sdc4) and that together they activate wnt/pcp signaling.

TNC (Tenascin) up-regulates the activity of SDC4 by binding.
  Evidence (PMID 19838819; Homo sapiens): Cells can interact with tenascin-C via cell-surface receptors including integrins α2β1,α7β1, α9β1 and αvβ3, syndecans 1 and 4, annexin II, and epidermal growth factor receptor (EGFR) amongst others (Fig. 1, Table 1).

PRKCA (Protein kinase C alpha type) up-regulates the activity of SDC4 by phosphorylation at Ser179 (MKKKDEGsYDLGKKP).
  Evidence (PMID 11916978; Rattus norvegicus, endothelial cell): The phosphorylation state of Ser(183) in the cytoplasmic tail of syndecan-4 determines the binding affinity of the cytoplasmic tail to phosphatidylinositol 4,5-bisphosphate (PIP(2)), the capacity of the tail to multimerize, and its ability to activate protein kinase C (PKC) alpha. We sought to identify the kinase responsible for this phosphorylation and to determine its downstream effects on PKCalpha activity and on endothelial cell function. Among several PKC isoenzymes tested, only PKCalpha and -delta were able to specifically phosphorylate Ser(183) in vitro. However, studies in cultured endothelial cells showed that the phosphorylation level of syndecan-4 was significantly reduced in endothelial cells expressing a dominant negative (DN) PKCdelta but not a DN PKCalpha mutant.

PRKCD (Protein kinase C delta type) up-regulates the activity of SDC4 by phosphorylation at Ser179 (MKKKDEGsYDLGKKP).
  Evidence (PMID 11916978; Rattus norvegicus): The phosphorylation state of Ser(183) in the cytoplasmic tail of syndecan-4 determines the binding affinity of the cytoplasmic tail to phosphatidylinositol 4,5-bisphosphate (PIP(2)), the capacity of the tail to multimerize, and its ability to activate protein kinase C (PKC) alpha. We sought to identify the kinase responsible for this phosphorylation and to determine its downstream effects on PKCalpha activity and on endothelial cell function. Among several PKC isoenzymes tested, only PKCalpha and -delta were able to specifically phosphorylate Ser(183) in vitro. However, studies in cultured endothelial cells showed that the phosphorylation level of syndecan-4 was significantly reduced in endothelial cells expressing a dominant negative (DN) PKCdelta but not a DN PKCalpha mutant.

F2R (Proteinase-activated receptor 1) increases the expression of SDC4 by transcriptional regulation (indirect).
  Evidence (PMID 21072196; Homo sapiens, HEK-293 cell): Both PAR2 and PAR1 activation resulted in up-regulated expression of several genes (CD44, FOSL1, TNFRSF12A, RAB3A, COPEB, CORO1C, THBS1, SDC4) known to be important in cancer.

F2RL1 (Proteinase-activated receptor 2) increases the expression of SDC4 by transcriptional regulation (indirect).
  Evidence (PMID 21072196; Homo sapiens, HEK-293 cell): Both PAR2 and PAR1 activation resulted in up-regulated expression of several genes (CD44, FOSL1, TNFRSF12A, RAB3A, COPEB, CORO1C, THBS1, SDC4) known to be important in cancer.

trastuzumab (antibody) down-regulates the activity of SDC4 by binding.
  Evidence (PMID 33810568; Homo sapiens): Recently, we demonstrated that trastuzumab reduces syndecan-4 expression in anoikis-resistant endothelial cells and this interaction controls cellular events, such as proliferation, adhesion and angiogenesis, in these cells [138].

Integrator complex (complex: INTS11, INTS3, INTS5, INTS8, INTS1, INTS12, INTS4, INTS14, INTS2, INTS9, INTS7, INTS13, INTS10, INTS6) represses the expression of SDC4 by transcriptional regulation (indirect).
  Evidence (PMID 25675981; Homo sapiens, HeLa cell): The Integrator complex controls the termination of transcription at diverse classes of gene targets. Following INTS3 or INTS9 knockdown, the levels of SDC4, JUNB, FOSL1, and GADD45B increased, suggesting that the Integrator complex negatively regulates the transcription of these genes.